Dpf1 (MGI:MGI:1352748)
Organism: Mus musculus
Type: Gene Ontology causal activity model

Other statements:
- Dpf1 (part of nBAF complex) [PMID 23785148]